MNXR196851: reaction in the MetaNetX namespace

Reaction: drosopterin + H2O = 2-amino-6-acetyl-3,7,8,9-tetrahydro-3H-pyrimido[4,5-b][1,4]diazepin-4-one + 7,8-dihydropterin
Mass and charge balanced.
Compounds:
- drosopterin (MNXM1100728; metacycM:CPD-16456), C15H16N10O2, charge 0, SMILES CC1=C2N=C3C(=O)N=C(N)NC3=NCC2C2CNC3=C(C(=O)N=C(N)N3)N12
- H2O (WATER; mnx:WATER), H2O, charge 0, SMILES [H]O[H]
- 2-amino-6-acetyl-3,7,8,9-tetrahydro-3H-pyrimido[4,5-b][1,4]diazepin-4-one (MNXM1371398; metacycM:A-PYRIMIDODIAZEPINE), C9H11N5O2, charge 0, SMILES CC(=O)C1=NC2C(=O)N=C(N)N=C2NCC1
- 7,8-dihydropterin (MNXM50809; chebi:137235), C6H7N5O, charge 0, SMILES NC1=NC(=O)C2=C(NCC=N2)N1

The same reaction in each source database:
- MetaCyc RXN-15262: 7,8-dihydropterin + 2-amino-6-acetyl-3,7,8,9-tetrahydro-3H-pyrimido[4,5-b][1,4]diazepin-4-one => drosopterin + H2O
